Organism: Homo sapiens
Source: DisGeNet, disease

Members (2):
- ATP7A, CP

Category: Menkes Kinky Hair Syndrome